One subsystem of iHN637, a genome-scale metabolic model of Clostridium ljungdahlii DSM 13528: 4 reactions and 20 genes.

- Ferredoxin (oxidized form 4:2) + 2 Hydrogen + NADP+ ⇌ Ferredoxin (reduced form 4:2) + 3 H+ + NADPH in the cytosol. Ferredoxin NADPH linked hydrogenase, encoded by (CLJU_RS07205 and CLJU_RS07210 and CLJU_RS07215) or (CLJU_RS03460 and CLJU_RS03465 and CLJU_RS03470 and CLJU_RS03475 and CLJU_RS03480).
- Ferredoxin (reduced form 4:2) + 2 H+ → Ferredoxin (oxidized form 4:2) + Hydrogen in the cytosol. Official Name Ferredoxin hydrogenase, encoded by CLJU_RS18325 or (CLJU_RS08485 and CLJU_RS08480) or CLJU_RS09955. Closed in the default model.
- Hydrogen [cytosol] + 2 H+ [cytosol] + Menaquinone 8 [cytosol] → 2 H+ [extracellular space] + Menaquinol 8 [cytosol]. Hydrogenase (menaquinone8: 2 protons), encoded by (CLJU_RS14130 and CLJU_c28650 and CLJU_RS14140 and CLJU_RS14145) and (CLJU_RS11345 and CLJU_RS11350 and CLJU_RS11355 and CLJU_RS11360).
- Ferredoxin (reduced form 4:2) + 3 H+ + NADH → Ferredoxin (oxidized form 4:2) + 2 Hydrogen + NAD+ in the cytosol. Ferredoxin NADH linked hydrogenase, encoded by (CLJU_RS03460 and CLJU_RS03465 and CLJU_RS03470 and CLJU_RS03475 and CLJU_RS03480) or (CLJU_RS07205 and CLJU_RS07210 and CLJU_RS07215). Closed in the default model.

Subsystem: Energy Metabolism